EC 3.4.11.18: methionyl aminopeptidase (BRENDA) (part 5 of 13)
Reaction: release of N-terminal amino acids, preferentially methionine, from peptides and arylamides
Names used in Homo sapiens: MetAP-2 [Cooper 2006, Nonato 2006, Kawai 2006, Hannig 2007b, Priest 2009, Arico-Muendel 2009]; methionine aminopeptidase-2 [Cooper 2006, Kass 2007, Marino 2007, Tucker 2008, Priest 2009, Warder 2008, Arico-Muendel 2009, Altmeyer 2010]; MAP1D [Leszczyniecka 2006]; methionine aminopeptidase [Leszczyniecka 2006, Hu 2007a, Hu 2006a, Hu 2007b, Kowalinski 2007]; MetAP1 (isozyme) [Hu 2007a, Addlagatta 2006]; MetAP2 (isozyme) [Hu 2007a, Addlagatta 2006]; MetAP2 [Sawanyawisuth 2007, Kass 2007, Hu 2006a, Upadhya 2006, Lu 2006, Marino 2007, Tucker 2008, Warder 2008, Arico-Muendel 2009, Alvarado 2009, Selvakumar 2009, Chiu 2014, Van Damme 2015]; methionine aminopeptidase 2 [Sawanyawisuth 2007, Selvakumar 2009, Xiao 2010, Ma 2011]; MetAP1 [Hu 2006a, Hu 2006b, Zhang 2013, Arya 2015]; methionine amino peptidase type 2 [Upadhya 2006]; MetAP1D [Hu 2007b]; methionine aminopeptidase type 2 [Nonato 2006, Hannig 2007b, Alvarado 2009]; methionine aminopeptidase type II [Kawai 2006, Hou 2011]; MetAP-1 [Haldar 2008, Hannig 2007b]; methionine aminopeptidase-1 [Haldar 2008, Altmeyer 2010]; methionine aminopeptidase type 1 [Hannig 2007b]; Ebp1 [Kowalinski 2007]; ErbB-3 receptor binding protein [Kowalinski 2007]; type 2 methionine aminopeptidase [Lu 2006, Addlagatta 2006]; type 1 methionine aminopeptidase [Hu 2006b, Addlagatta 2006]; methionine aminopeptidase 1 [Xiao 2010]

Protein in Escherichia coli: studied in [Bazan 1994, Roderick 1988, Ben-Bassat 1987, Arfin 1995, Roderick 1993, D'Souza 2000, D'Souza 1999, Larrabee 1999, Lowther 1998, Li 2003, Luo 2003, Chiu 1999, Copik 2003, Liu 2004, Ye 2004, Liao 2004, Mitra 2006, Upadhya 2006, Timmer 2007, Hu 2007b, Qiu 2007, Leopoldini 2007, Fang 2006, Vedantham 2008a, Vedantham 2008b]; studied in [Frottin 2006, Zalucki 2007, Evdokimov 2007, Watterson 2008, Mitra 2009a, Wang 2009, Larrabee 2008, Mitra 2009b, Chai 2010, Chai 2009c, Xiao 2010, Altmeyer 2010, Shapiro 2011]; map (P0AE18) [Klein 2003, Huang 2006, Larrabee 2004, Schiffmann 2006, Ye 2006, Xie 2006, Ma 2007, Huang 2007, Mitra 2008, Wang 2008b, Rose 2015]; isoform YpdF, showing Xaa-Pro aminopeptidase activity and limited methionine aminopeptidase activity [Zheng 2005]; map (P0AE18) (type I isoform) [Li 2004b]; strain ATCC 25922 [Chai 2008]; strains AS19, D22 and SM101 [Chai 2009b]
Reaction and mechanism in Escherichia coli: release of N-terminal amino acids, preferentially methionine, from peptides and arylamides (reaction mechanism of monometalated enzyme. Charge-charge interactions involving D97 and D108 position and bind substrate. E204 acts as general base) [Ye 2006]
Natural substrates and products in Escherichia coli: Met-peptide + H2O -> Met + peptide (the enzyme removes the N-terminal Met from polypeptides, and thus plays a key role in protein synthesis, modification and transport) [Larrabee 1999]; Met-peptide + H2O -> Met + peptide [Xie 2006, Hu 2007b, Ma 2007, Vedantham 2008a]
Substrates and products in Escherichia coli: Met-Ala-Met + H2O -> Met + Ala-Met [Ben-Bassat 1987]; Met-Ala-Pro-interleukin 2 + H2O -> Met + Ala-Pro-interleukin 2 [Ben-Bassat 1987]; Met-Ala-Pro-Thr-Ser-Ser-Ser-Thr-Lys-Lys-Thr-Gln-Leu + H2O -> Met + Ala-Pro-Thr-Ser-Ser-Ser-Thr-Lys-Lys-Thr-Gln-Leu [Ben-Bassat 1987]; Met-Ala-Ser + H2O -> Met + Ala-Ser [Ben-Bassat 1987]; Met-Gly-Met + H2O low activity; products: Met + Gly-Met [Ben-Bassat 1987]; Met-Gly-Met-Met + H2O -> Met + Gly-Met-Met [Ben-Bassat 1987, D'Souza 1999, Frottin 2006]; Met-Ile-Phe-ricin A + H2O -> Met + Ile-Phe-ricin A [Ben-Bassat 1987]; Met-Pro-Thr-Ser-Ser-Ser-Thr-Lys-Lys-Thr-Gln-Leu-Cys + H2O -> Met + Pro-Thr-Ser-Ser-Ser-Thr-Lys-Lys-Thr-Gln-Leu-Cys [Ben-Bassat 1987]; residues adjacent to the initiation methionine can significantly influence the methionine cleavage process; products: (not stated) [Ben-Bassat 1987]; not activity with Met(sulfoxide)-Ala-Ser; products: (not stated) [Ben-Bassat 1987]; Met-Gly-Met-Met + H2O -> Gly-Met-Met + Met [Larrabee 1999, Klein 2003, Chiu 1999, Copik 2003, Mitra 2006]; Met-7-amido-4-methylcoumarin + H2O -> Met + 7-amino-4-methylcoumarin [Li 2003, Huang 2006]; Met-S-Gly-Phe + H2O -> Met + Gly-Phe [Li 2003]; Met-Pro-4-nitroanilide + H2O -> Met + Pro-4-nitroanilide [Copik 2003]; Met-[2-mercapto-ethanoyl]-Phe + H2O -> [2-mercapto-ethanoyl]-Phe + Met [Huang 2006]; enzyme hydrolyzes N-terminal L-methionine when the next amino acid is L-alanine, L-proline, or L-serine with substrate preference in decreasing order: proloine, alanine, serine. enzyme hydrolyzes the Xaa-Po peptide bond when the first amino acid is L-alanine, L-asparagine, or L-methionine [Zheng 2005]; L-Leu-PSI[C(O)S]Gly-L-Phe + H2O -> ? [Li 2004b]; L-Met-L-Ala-L-Ser + H2O -> L-Met + L-Ala-L-Ser [Li 2004b, Mitra 2009a]; L-Met-PSI[C(O)S]Gly-L-Phe + H2O -> ? [Li 2004b]; L-Phe-PSI[C(O)S]Gly-L-Phe + H2O -> ? [Li 2004b]; L-Met-L-Gln-L-Asp-onconase + H2O -> L-Met + L-Gln-L-Asp-onconase (wild-type, no substrate, mutant M206G/Q233G, 96% of Met removal, mutant M206T/Q233G, 91% of removal, mutant M206T/Q233T, 93% of removal) [Liao 2004]; detailed analysis of mutants specificity on oligo- and protein substrates [Liao 2004]; L-Met-p-nitroanilide + H2O -> p-nitroaniline + L-Met [Mitra 2006]; Met-Pro-p-nitroanilide + H2O -> Pro-p-nitroanilide + Met [Hu 2007b]; L-methionine-7-amido-4-methylcoumarin + H2O -> L-methionine + 7-amino-4-methylcoumarin [Huang 2007]; Met-Ala-Met-Lys-Ser + H2O -> Met + Ala-Met-Lys-Ser [Frottin 2006]
Substrates and products in Escherichia coli: peptides with Val or Thr at P1' are much less efficiently cleaved than those with Ala, Cys, Gly, Pro, or Ser in this position [Frottin 2006]; L-Met-Gly-L-Met-L-Met + H2O -> L-Met + Gly-L-Met-L-Met [Watterson 2008, Mitra 2009a, Mitra 2008, Mitra 2009b]; L-Met-L-Ser-L-Ser-L-His-L-Arg-L-Trp-L-Asp-L-Trp + H2O -> L-Met + L-Ser-L-Ser-L-His-L-Arg-L-Trp-L-Asp-L-Trp [Mitra 2009a]; L-Met-peptide + H2O -> L-Met + peptide [Wang 2009, Larrabee 2008]; L-Met-L-Pro-p-nitroanilide + H2O -> L-Met + L-Pro-p-nitroanilide [Larrabee 2008]; L-Met-7-amido-4-methylcoumarin + H2O -> L-Met + 7-amino-4-methylcoumarin [Chai 2008, Wang 2008b]; L-methionyl 4-methylcoumarin-7-amide + H2O -> L-methionine + 7-amino-4-methylcoumarin (fluorogenic substrate) [Chai 2010]; MAEIEIY + H2O -> L-Met + AEIEIY [Xiao 2010]; MAGIEIY + H2O -> L-Met + AGIEIY [Xiao 2010]; MAHIEIY + H2O -> L-Met + AHIEIY [Xiao 2010]; MARIEIY + H2O -> L-Met + ARIEIY [Xiao 2010]; MGEIEIY + H2O -> L-Met + GEIEIY [Xiao 2010]; substrate specificity is systematically profiled by screening against a combinatorial peptide library and kinetic analysis of individually synthesized peptide substrates [Xiao 2010]; MPEIEIY + H2O -> L-Met + PEIEIY [Xiao 2010]; MSDFIGY + H2O -> L-Met + SDFIGY [Xiao 2010]; MTEIEIY + H2O -> L-Met + TEIEIY [Xiao 2010]; MVEIEIY + H2O -> L-Met + VEIEIY [Xiao 2010]; Met-Gly-Met-Met + H2O -> L-methionine + Gly-Met-Met [Shapiro 2011]
Metals and ions in Escherichia coli: Co2+ Mn2+, Cu2+, Zn2+ or Mg2+ cannot substitute [Ben-Bassat 1987]; Co2+ essential for enzyme activity [Ben-Bassat 1987]; Co2+ (the active site contains two Co2+, ligated by the side chains of Asp97, Asp108, Glu204, Glu235, and His171 with approximate octahedral coordination) [Roderick 1993]; Co2+ (maximal activity is observed after addition of only 1 equivalent of divalent metal ion, the metal binding constant for the first binding event is 0.0003 mM for Co(II)-substituted enzyme. The metal ion resides in a pentacoordinate geometry) [D'Souza 2000]; Fe2+ (maximal activity is observed after addition of only 1 equivalent of divalent metal ion, the metal binding constant for the first binding event is 0.0002 mM for Fe(II)-substituted enzyme. The metal ion resides in a pentacoordinate geometry) [D'Souza 2000]; Fe2+ (in vivo metal ions are likely Fe(II) ions) [D'Souza 1999]; Co2+ (optimal concentration is 1 mM) [Larrabee 1999]; Mn2+ (activates apoenzyme) [Li 2003]; Ni2+ (activates apoenzyme with Met-7-amido-4-methylcoumarin as substrate, very poor activity in presence of Met-S-Gly-Phe as substrate) [Li 2003]; Zn2+ (activates apoenzyme) [Li 2003]; Co2+ (in mutant enzymes D97A and E204V cobalt content is not detectable, in mutant enzyme H171L and 235V the cobalt content is 3% of that of the wild-type enzyme, in mutant enzyme D108A the cobalt content is 6% of that of the wild-type enzyme) [Chiu 1999]; Co2+ (Co2+-dependent metallopeptidase) [Chiu 1999]; Co2+ enzyme binds up to 1.1 equivalents of Co2+ in the metal concentration range found in vivo. Dissociation constant is about 0.0025-0.004 mM [Larrabee 2004]; Co2+ (required) [Zheng 2005]; Mn2+ (may substitute for Co2+) [Zheng 2005]; Ni2+ (may substitute for Co2+) [Zheng 2005]; Co2+ (activation requires only one equivalent of Co2+ or Mn2+) [Ye 2006]; Mn2+ (activation requires only one equivalent of Co2+ or Mn2+) [Ye 2006]; Zn2+ (methionine aminopeptidase can be recognized as a dizinc enzyme) [Leopoldini 2007]; Co2+ (activates) [Fang 2006, Chai 2010]; Co2+ [Vedantham 2008a, Watterson 2008, Wang 2008b]; Fe2+ [Vedantham 2008a]; Mn2+ [Vedantham 2008a, Huang 2007, Watterson 2008, Wang 2008b]; Ni2+ [Vedantham 2008a]; Co2+ (the kcat value increases as a function of Co2+ ion concentration and exhibits a maximum after the addition of one equivalent of Co2+) [Mitra 2009a]; Co2+ (MetAP requires a divalent metal ion for activation, such as Co2+) [Wang 2009]; Fe2+ (MetAP requires a divalent metal ion for activation, such as Fe2+) [Wang 2009]
Metals and ions in Escherichia coli: Mn2+ (MetAP requires a divalent metal ion for activation, such as Mn2+) [Wang 2009]; Co2+ (the enzyme contains one Co2+ ion) [Mitra 2008]; Co2+ (the dicobalt form of the methionine aminopeptidase has an active site with one 5-coordinate Co2+ and a more weakly bound 6-coordinate Co2+) [Larrabee 2008]; Co2+ (Co2+ also activates) [Chai 2008]; Fe2+ (native cofactor) [Chai 2008]; Mn2+ (Mn2+ also activates) [Chai 2008]; Co2+ (activity requires divalent cations like Co2+) [Mitra 2009b]; Mn2+ (activity requires divalent cations like Mn2+) [Mitra 2009b]; Fe2+ (Fe2+ is the likely metal cofactor used by MetAP in the cellular environment) [Wang 2008b]; Ca2+ (activates, required for enzyme inhibition by inhibitor 1, overview) [Chai 2009b]; Co2+ (activates, required for enzyme inhibition by inhibitor 1, overview) [Chai 2009b]; Fe2+ (activates, required for enzyme inhibition by inhibitor 1, overview) [Chai 2009b]; Mg2+ (activates, required for enzyme inhibition by inhibitor 1, overview) [Chai 2009b]; Mn2+ (activates, required for enzyme inhibition by inhibitor 1, overview) [Chai 2009b]; MetAP can be activated in vitro by a number of divalent metals [Chai 2009b]; Fe2+ (activates) [Chai 2010]; Mn2+ (activates) [Chai 2010]; MetAp requires divalent metal ions for catalytic activity [Chai 2010]; Ni2+ (activates) [Chai 2010]; Co2+ (activates, two metal ions are coordinated by five conserved amino acid residues D97, D108, H171, E204 and E235, activation kinetics, overview) [Chai 2009c]; MetAP belongs to the dinuclear metallohydrolases, mathematical model and detailed analysis of the stoichiometric activation of MetAP by metal cofactors, overview [Chai 2009c]; Mn2+ (activation constant 0.003 mM) [Shapiro 2011]
Inhibitors (-) in Escherichia coli: EDTA [Ben-Bassat 1987, Shapiro 2011]; DTNB (the enzyme is fully reactivated when incubated with tris(2-carboxyethyl)-phosphine hydrochloride) [Larrabee 1999]; fumagillin (fumagillin covalently modifies a conserved active-site histidine in the Escherichia coli methionine aminopeptidase) [Lowther 1998]; ovalicin (covalently modifies a conserved active-site histidine in the Escherichia coli methionine aminopeptidase) [Lowther 1998]; (3R)-amino-(2S)-hydroxypentanoic acid (IC50: 0.0123 mM for the Co2+-substituted enzyme, 0.0115 mM for the Mn2+-substituted enzyme, 0.0093 mM for the Zn2+-substituted enzyme, 0.0223 for the Ni2+-substituted enzyme) [Li 2003]; (5,5-Dimethyl-4,5-dihydro-thiazol-2-yl)-(3-methyl-pyridin-2-yl)-amine (IC50 for Co-EcMetAP1: 0.00021 mM) [Li 2003]; 2-[2-(2-amino-4-methylsulfanyl-butyrylsulfanyl)-3-phenyl-propionylamino]-3-hydroxy-propionic acid (IC50 for Co-EcMetAP1: 0.0296 mM, IC50 for Mn-EcMetAPa: 0.0441 mM, IC50 for Zn-EcMetAP1: 0.0365 mM) [Li 2003]; 2-[2-(2-Amino-4-methylsulfanyl-butyrylsulfanyl)-5-methyl-hexanoylamino]-3-hydroxy-propionic acid (IC50 for Co-EcMetAP1: 0.0286 mM, IC50 for Mn-EcMetAPa: 0.0443 mM, IC50 for Zn-EcMetAP1: 0.0498 mM, IC50 for Ni-EcMetAP1: 0.0357 mM) [Li 2003]; 2-[2-(3-Amino-2-hydroxy-heptanoylamino)-propionylamino]-4-methyl-pentanoic acid methyl ester (IC50 for Co-EcMetAP1: 0.0229 mM, IC50 for Mn-EcMetAPa: 0.0252 mM, IC50 for Zn-EcMetAP1: 0.0167 mM, IC50 for Ni-EcMetAP1: 0.0125 mM) [Li 2003]; 2-[4-(2-Cyano-2-ethoxycarbonyl-1-methyl-vinyl)-phenyl]-1,3-dioxo-2,3-dihydro-1H-isoindole-5-carboxylic acid (IC50 for Co-EcMetAP1: 0.037 mM) [Li 2003]; 3-But-3-enoylamino-pyridine-2-carboxylic acid thiazol-2-ylamide (IC50 for Co-EcMetAP1: 0.0001 mM, IC50 for Mn-EcMetAPa: 0.0233 mM, IC50 for Zn-EcMetAP1: 0.0224 mM, IC50 for Ni-EcMetAP1: 0.00076 mM) [Li 2003]; Pyridine-2-carboxylic acid thiazol-2-ylamide (IC50 for Co-EcMetAP1: 0.0013 mM) [Li 2003]; fumagillin (irreversible) [Klein 2003]; one of the protomeric states of the enzyme is relevant for inhibitor binding, whereas the other is relevant for substrate hydrolysis [Klein 2003]; (3R)-amino-(2S)-hydroxyheptanoyl-Ala-Leu methyl ester (IC50: 0.0229) [Luo 2003]; 3-(2,2,2-trifluoroacetylamino)pyridine-2-carboxylic acid thiazol-2-ylamide (IC50: 0.000034 mM) [Luo 2003]; 3-(2,2-dimethylpropionylamino)pyridine-2-carboxylic acid thiazol-2-ylamide (IC50: 0.00034 mM; IC50: 0.00054 mM) [Luo 2003]; 3-(2,2-dimethylpropionyloxy)pyridine-2-carboxylic acid thiazol-2-ylamide (IC50: 0.00068 mM) [Luo 2003]
Inhibitors (-) in Escherichia coli: 3-(2-acetyloxybenzoyloxy)pyridine-2-carboxylic acid thiazol-2-ylamide (IC50: 0.0016 mM) [Luo 2003]; 3-(2-fluorobenzoylamino)pyridine-2-carboxylic acid thiazol-2-ylamide (IC50: 0.00028 mM) [Luo 2003]; 3-(2-fluorobenzoyloxy)pyridine-2-carboxylic acid thiazol-2-ylamide (IC50: 0.00083 mM) [Luo 2003]; 3-(2-iodobenzoyloxy)pyridine-2-carboxylic acid thiazol-2-ylamide (IC50: 0.0013 mM) [Luo 2003]; 3-(2-methoxybenzoyloxy)pyridine-2-carboxylic acid thiazol-2-ylamide (IC50: 0.0017 mM) [Luo 2003]; 3-(2-methylbut-2-enoylamino)pyridine-2-carboxylic acid thiazol-2-ylamide (IC50: 0.00028 mM) [Luo 2003]; 3-(2-methylbut-2-enoyloxy)pyridine-2-carboxylic acid thiazol-2-ylamide (IC50: 0.0044 mM) [Luo 2003]; 3-(2-nitrobenzoyloxy)pyridine-2-carboxylic acid thiatol-2-ylamide (IC50: 0.0021 mM; IC50 above 0.1 mM) [Luo 2003]; 3-(3-bromo-4-fluorobenzoyloxy)pyridine-2-carboxylic acid thiazol-2-ylamide (IC50: 0.0025 mM) [Luo 2003]; 3-(3-fluorobenzoylamino)pyridine-2-carboxylic acid thiazol-2-ylamide (IC50: 0.00071 mM) [Luo 2003]; 3-(3-fluorobenzoyloxy)pyridine-2-carboxylic acid thiazol-2-ylamide (IC50: 0.000095 mM) [Luo 2003]; 3-(3-methoxy-2-nitrobenzoyloxy)pyridine-2-carboxylic acid thiazol-2-ylamide (IC50: 0.0017 mM) [Luo 2003]; 3-(3-methylbut-2-enoylamino)pyridien-2-carboxylic acid thiazol-2-ylamide (IC50: 0.00022 mM) [Luo 2003]; 3-(3-methylbut-2-enoyloxy)pyridine-2-carboxylic acid thiazol-2-ylamide (IC50: 0.0026 mM) [Luo 2003]; 3-(3-methylbut-3-enoylamino)pyridine-2-carboxylic acid thiazol-2-ylamide (IC50: 0.00015 mM) [Luo 2003]; 3-(3-nitrobenzoyloxy)pyridine-2-carboxylic acid thiazol-2-ylamide (IC50: 0.0006 mM) [Luo 2003]; 3-(4-fluorobenzoylamino)pyridine-2-carboxylic acid thiazol-2-ylamide (IC50: 0.00136 mM) [Luo 2003]; 3-(4-fluorobenzoyloxy)pyridine-2-carboxylic acid thiazol-2-ylamide (IC50: 0.0011 mM) [Luo 2003]; 3-(4-methylpent-3-enoylamino)pyridine-2-carboxylic acid thiazol-2-ylamide (IC50: 0.00024 mM) [Luo 2003]; 3-(5-methylhex-4-enoylamino)pyridine-2-carboxylic acid thiazol-2-ylamide (IC50: 0.000671 mM) [Luo 2003]; 3-(but-3-enoylamino)pyridine-2-carboxylic acid thiazol-2-ylamide (IC50: 0.00013 mM) [Luo 2003]; 3-(cyclohexanecarbonylamino)pyridine-2-carboxylic acid thiazol-2-ylamide (IC50: 0.00087 mM) [Luo 2003]; 3-(cyclohexanecarbonyloxy)pyridine-2-carboxylic acid thiazol-2-ylamide (IC50: 0.00239 mM) [Luo 2003]; 3-acetyloxypyridine-2-carboxylic acid thiazol-2-ylamide (IC50: 0.0082 mM) [Luo 2003]; 3-aminopyridine-2-carboxylic acid thiazol-2-ylamide (IC50: 1.7 mM, IC50: 0.0328 mM) [Luo 2003]

References:
[Bazan 1994] Bazan, J.F.; Weaver, L.H.; Roderick, S.L.; Huber, R.; Matthews, B.W. Sequence and structure comparison suggests that methionine aminopeptidase, prolidase, aminopeptidase P, and creatinase share a common fold (1994), Proc. Natl. Acad. Sci. USA, 91, 2473-2477.
[Roderick 1988] Roderick, S.L.; Matthews, B.W. Crystallization of methionine aminopeptidase from Escherichia coli (1988), J. Biol. Chem., 263, 16531.
[Ben-Bassat 1987] Ben-Bassat, A.; Bauer, K.; Chang, S.Y.; Myambo, K.; Boosman, A.; Chang, S. Processing of the initiation methionine from proteins: properties of the Escherichia coli methionine aminopeptidase and its gene structure (1987), J. Bacteriol., 169, 751-757.
[Arfin 1995] Arfin, S.M.; Kendall, R.L.; Hall, L.; Weaver, L.H.; Stewart, A.E.; Matthews, B.W.; Bradshaw, R.A. Eukaryotic methionyl aminopeptidases: two classes of cobalt-dependent enzymes (1995), Proc. Natl. Acad. Sci. USA, 92, 7714-7718.
[Roderick 1993] Roderick, S.L.; Matthews, B.W. Structure of the cobalt-dependent methionine aminopeptidase from Escherichia coli: a new type of proteolytic enzyme (1993), Biochemistry, 32, 3907-3912.
[D'Souza 2000] D'Souza, V.M.; Bennett, B.; Copik, A.J.; Holz, R.C. Divalent Metal Binding Properties of the Methionyl Aminopeptidase from Escherichia coli (2000), Biochemistry, 39, 3817-3826.
[D'Souza 1999] D'Souza, V.M.; Holz, R.C. The Methionyl aminopeptidase from Escherichia coli can function as an iron(II) enzyme (1999), Biochemistry, 38, 11079-11085.
[Larrabee 1999] Larrabee, J.A.; Thamrong-Nawasawat, T.; Yee Mon, S. High-pressure liquid chromatographic method for the assay of methionine aminopeptidase activity: application to the study of enzymic inactivation (1999), Anal. Biochem., 269, 194-198.
[Lowther 1998] Lowther, W.T.; McMillen, D.A.; Orville, A.M.; Matthews, B.W. The anti-angiogenic agent fumagillin covalently modifies a conserved active-site histidine in the Escherichia coli methionine aminopeptidase (1998), Proc. Natl. Acad. Sci. USA, 95, 12153-12157.
[Li 2003] Li, J.Y.; Chen, L.L.; Cui, Y.M.; Luo, Q.L.; Li, J.; Nan, F.J.; Ye, Q.Z. Specificity for inhibitors of metal-substituted methionine aminopeptidase (2003), Biochem. Biophys. Res. Commun., 307, 172-179.
[Klein 2003] Klein, C.D.; Schiffmann, R.; Folkers, G.; Piana, S.; Rothlisberger, U. Protonation states of methionine aminopeptidase and their relevance for inhibitor binding and catalytic activity (2003), J. Biol. Chem., 278, 47862-47867.
[Luo 2003] Luo, Q.L.; Li, J.Y.; Liu, Z.Y.; Chen, L.L.; Li, J.; Qian, Z.; Shen, Q.; Li, Y.; Lushington, G.H.; Ye, Q.Z.; Nan, F.J. Discovery and structural modification of inhibitors of methionine aminopeptidases from Escherichia coli and Saccharomyces cerevisiae (2003), J. Med. Chem., 46, 2631-2640.
[Chiu 1999] Chiu, C.H.; Lee, C.Z.; Lin, K.S.; Tam, M.F.; Lin, L.Y. Amino acid residues involved in the functional integrity of Escherichia coli methionine aminopeptidase (1999), J. Bacteriol., 181, 4686-4689.
[Copik 2003] Copik, A.J.; Swierczek, S.I.; Lowther, W.T.; D'Souza, V.M.; Matthews, B.W.; Holz, R.C. Kinetic and spectroscopic characterization of the H178A methionyl aminopeptidase from Escherichia coli (2003), Biochemistry, 42, 6283-6292.
[Liu 2004] Liu, L.F.; Hsieh, C.H.; Liu, P.F.; Tsai, S.P.; Tam, M.F. Escherichia coli methionine aminopeptidase with Tyr168 to alanine substitution can improve the N-terminal processing of recombinant proteins with valine at the penultimate position (2004), Anal. Biochem., 329, 345-347.
[Huang 2006] Huang, M.; Xie, S.X.; Ma, Z.Q.; Hanzlik, R.P.; Ye, Q.Z. Metal mediated inhibition of methionine aminopeptidase by quinolinyl sulfonamides (2006), Biochem. Biophys. Res. Commun., 339, 506-513.
[Cooper 2006] Cooper, A.C.; Karp, R.M.; Clark, E.J.; Taghizadeh, N.R.; Hoyt, J.G.; Labenski, M.T.; Murray, M.J.; Hannig, G.; Westlin, W.F.; Thompson, C.D. A novel methionine aminopeptidase-2 inhibitor, PPI-2458, inhibits non-Hodgkin's lymphoma cell proliferation in vitro and in vivo (2006), Clin. Cancer Res., 12, 2583-2590.
[Larrabee 2004] Larrabee, J.A.; Leung, C.H.; Moore, R.L.; Thamrong-nawasawat, T.; Wessler, B.S. Magnetic circular dichroism and cobalt(II) binding equilibrium studies of Escherichia coli methionyl aminopeptidase (2004), J. Am. Chem. Soc., 126, 12316-12324.
[Ye 2004] Ye, Q.Z.; Xie, S.X.; Huang, M.; Huang, W.J.; Lu, J.P.; Ma, Z.Q. Metalloform-selective inhibitors of escherichia coli methionine aminopeptidase and X-ray structure of a Mn(II)-form enzyme complexed with an inhibitor (2004), J. Am. Chem. Soc., 126, 13940-13941.
[Zheng 2005] Zheng, Y.; Roberts, R.J.; Kasif, S.; Guan, C. Characterization of two new aminopeptidases in Escherichia coli (2005), J. Bacteriol., 187, 3671-3677.
[Li 2004b] Li, J.Y.; Cui, Y.M.; Chen, L.L.; Gu, M.; Li, J.; Nan, F.J.; Ye, Q.Z. Mutations at the S1 sites of methionine aminopeptidases from Escherichia coli and Homo sapiens reveal the residues critical for substrate specificity (2004), J. Biol. Chem., 279, 21128-21134.
[Schiffmann 2006] Schiffmann, R.; Neugebauer, A.; Klein, C.D. Metal-mediated inhibition of Escherichia coli methionine aminopeptidase: structure-activity relationships and development of a novel scoring function for metal-ligand interactions (2006), J. Med. Chem., 49, 511-522.
[Leszczyniecka 2006] Leszczyniecka, M.; Bhatia, U.; Cueto, M.; Nirmala, N.R.; Towbin, H.; Vattay, A.; Wang, B.; Zabludoff, S.; Phillips, P.E. MAP1D, a novel methionine aminopeptidase family member is overexpressed in colon cancer (2006), Oncogene, 25, 3471-3478.
[Ye 2006] Ye, Q.Z.; Xie, S.X.; Ma, Z.Q.; Huang, M.; Hanzlik, R.P. Structural basis of catalysis by monometalated methionine aminopeptidase (2006), Proc. Natl. Acad. Sci. USA, 103, 9470-9475.
[Liao 2004] Liao, Y.D.; Jeng, J.C.; Wang, C.F.; Wang, S.C.; Chang, S.T. Removal of N-terminal methionine from recombinant proteins by engineered E. coli methionine aminopeptidase (2004), Protein Sci., 13, 1802-1810.
[Hu 2007a] Hu, X.; Dang, Y.; Tenney, K.; Crews, P.; Tsai, C.W.; Sixt, K.M.; Cole, P.A.; Liu, J.O. Regulation of c-Src nonreceptor tyrosine kinase activity by bengamide A through inhibition of methionine aminopeptidases (2007), Chem. Biol., 14, 764-774.
[Xie 2006] Xie, S.X.; Huang, W.J.; Ma, Z.Q.; Huang, M.; Hanzlik, R.P.; Ye, Q.Z. Structural analysis of metalloform-selective inhibition of methionine aminopeptidase (2006), Acta Crystallogr. Sect. D, 62, 425-432.
[Sawanyawisuth 2007] Sawanyawisuth, K.; Wongkham, C.; Pairojkul, C.; Saeseow, O.T.; Riggins, G.J.; Araki, N.; Wongkham, S. Methionine aminopeptidase 2 over-expressed in cholangiocarcinoma: potential for drug target (2007), Acta Oncol., 46, 378-385.
[Kass 2007] Kass, D.; Bridges, R.S.; Borczuk, A.; Greenberg, S. Methionine aminopeptidase-2 as a selective target of myofibroblasts in pulmonary fibrosis (2007), Am. J. Respir. Cell Mol. Biol., 37, 193-201.
[Mitra 2006] Mitra, S.; Dygas-Holz, A.M.; Jiracek, J.; Zertova, M.; Zakova, L.; Holz, R.C. A new colorimetric assay for methionyl aminopeptidases: examination of the binding of a new class of pseudopeptide analog inhibitors (2006), Anal. Biochem., 357, 43-49.
[Hu 2006a] Hu, X.; Addlagatta, A.; Matthews, B.W.; Liu, J.O. Identification of pyridinylpyrimidines as inhibitors of human methionine aminopeptidases (2006), Angew. Chem., 45, 3772-3775.
[Upadhya 2006] Upadhya, R.; Zhang, H.S.; Weiss, L.M. System for expression of microsporidian methionine amino peptidase type 2 (MetAP2) in the yeast Saccharomyces cerevisiae (2006), Antimicrob. Agents Chemother., 50, 3389-3395.
[Timmer 2007] Timmer, J.C.; Enoksson, M.; Wildfang, E.; Zhu, W.; Igarashi, Y.; Denault, J.B.; Ma, Y.; Dummitt, B.; Chang, Y.H.; Mast, A.E.; Eroshkin, A.; Smith, J.W.; Tao, W.A.; Salvesen, G.S. Profiling constitutive proteolytic events in vivo (2007), Biochem. J., 407, 41-48.
[Hu 2007b] Hu, X.V.; Chen, X.; Han, K.C.; Mildvan, A.S.; Liu, J.O. Kinetic and mutational studies of the number of interacting divalent cations required by bacterial and human methionine aminopeptidases (2007), Biochemistry, 46, 12833-12843.
[Nonato 2006] Nonato, M.C.; Widom, J.; Clardy, J. Human methionine aminopeptidase type 2 in complex with L- and D-methionine (2006), Bioorg. Med. Chem. Lett., 16, 2580-2583.
[Kawai 2006] Kawai, M.; BaMaung, N.Y.; Fidanze, S.D.; Erickson, S.A.; Tedrow, J.S.; Sanders, W.J.; Vasudevan, A.; Park, C.; Hutchins, C.; Comess, K.M.; Kalvin, D.; Wang, J.; Zhang, Q.; Lou, P.; Tucker-Garcia, L.; Bouska, J.; Bell, R.L.; Lesniewski, R.; Henkin, J.; Sheppard, G.S. Development of sulfonamide compounds as potent methionine aminopeptidase type II inhibitors with antiproliferative properties (2006), Bioorg. Med. Chem. Lett., 16, 3574-3577.
[Haldar 2008] Haldar, M.K.; Scott, M.D.; Sule, N.; Srivastava, D.K.; Mallik, S. Synthesis of barbiturate-based methionine aminopeptidase-1 inhibitors (2008), Bioorg. Med. Chem. Lett., 18, 2373-2376.
[Ma 2007] Ma, Z.Q.; Xie, S.X.; Huang, Q.Q.; Nan, F.J.; Hurley, T.D.; Ye, Q.Z. Structural analysis of inhibition of E. coli methionine aminopeptidase: implication of loop adaptability in selective inhibition of bacterial enzymes (2007), BMC Struct. Biol., 7, 84.
[Hannig 2007b] Hannig, G. Team work in protein processing (2007), Chem. Biol., 14, 732-734.
[Qiu 2007] Qiu, W.; Xu, J.; Li, J.; Li, J.; Nan, F. Activity-based protein profiling for type I methionine aminopeptidase by using photo-affinity trimodular probes (2007), Chembiochem, 8, 1351-1358.
[Kowalinski 2007] Kowalinski, E.; Bange, G.; Bradatsch, B.; Hurt, E.; Wild, K.; Sinning, I. The crystal structure of Ebp1 reveals a methionine aminopeptidase fold as binding platform for multiple interactions (2007), FEBS Lett., 581, 4450-4454.
[Leopoldini 2007] Leopoldini, M.; Russo, N.; Toscano, M. Which one among Zn(II), Co(II), Mn(II), and Fe(II) is the most efficient ion for the methionine aminopeptidase catalyzed reaction? (2007), J. Am. Chem. Soc., 129, 7776-7784.
[Fang 2006] Fang, J.; Dong, Y.; Lushington, G.H.; Ye, Q.; Georg, G.I. Support vector machines in HTS data mining: type I MetAPs inhibition study (2006), J. Biomol. Screen., 11, 138-144.
[Vedantham 2008a] Vedantham, P.; Guerra, J.M.; Schoenen, F.; Huang, M.; Gor, P.J.; Georg, G.I.; Wang, J.L.; Neuenswander, B.; Lushington, G.H.; Mitscher, L.A.; Ye, Q.Z.; Hanson, P.R. Ionic immobilization, diversification, and release: application to the generation of a library of methionine aminopeptidase inhibitors (2008), J. Comb. Chem., 10, 185-194.
[Vedantham 2008b] Vedantham, P.; Zhang, M.; Gor, P.J.; Huang, M.; Georg, G.I.; Lushington, G.H.; Mitscher, L.A.; Ye, Q.Z.; Hanson, P.R. Studies towards the synthesis of methionine aminopeptidase inhibitors: diversification utilizing a ROMP-derived coupling reagent (2008), J. Comb. Chem., 10, 195-203.
[Lu 2006] Lu, J.; Chong, C.R.; Hu, X.; Liu, J.O. Fumarranol, a rearranged fumagillin analogue that inhibits angiogenesis in vivo (2006), J. Med. Chem., 49, 5645-5648.
[Marino 2007] Marino, J.P.; Fisher, P.W.; Hofmann, G.A.; Kirkpatrick, R.B.; Janson, C.A.; Johnson, R.K.; Ma, C.; Mattern, M.; Meek, T.D.; Ryan, M.D.; Schulz, C.; Smith, W.W.; Tew, D.G.; Tomazek, T.A.; Veber, D.F.; Xiong, W.C.; Yamamoto, Y.; Yamashita, K.; Yang, G.; Thompson, S.K. Highly potent inhibitors of methionine aminopeptidase-2 based on a 1,2,4-triazole pharmacophore (2007), J. Med. Chem., 50, 3777-3785.
[Huang 2007] Huang, M.; Xie, S.X.; Ma, Z.Q.; Huang, Q.Q.; Nan, F.J.; Ye, Q.Z. Inhibition of monometalated methionine aminopeptidase: inhibitor discovery and crystallographic analysis (2007), J. Med. Chem., 50, 5735-5742.
[Frottin 2006] Frottin, F.; Martinez, A.; Peynot, P.; Mitra, S.; Holz, R.C.; Giglione, C.; Meinnel, T. The proteomics of N-terminal methionine cleavage (2006), Mol. Cell. Proteomics, 5, 2336-2349.
[Zalucki 2007] Zalucki, Y.M.; Power, P.M.; Jennings, M.P. Selection for efficient translation initiation biases codon usage at second amino acid position in secretory proteins (2007), Nucleic Acids Res., 35, 5748-5754.
[Tucker 2008] Tucker, L.A.; Zhang, Q.; Sheppard, G.S.; Lou, P.; Jiang, F.; McKeegan, E.; Lesniewski, R.; Davidsen, S.K.; Bell, R.L.; Wang, J. Ectopic expression of methionine aminopeptidase-2 causes cell transformation and stimulates proliferation (2008), Oncogene, 2008, 1-10.
[Hu 2006b] Hu, X.; Addlagatta, A.; Lu, J.; Matthews, B.W.; Liu, J.O. Elucidation of the function of type 1 human methionine aminopeptidase during cell cycle progression (2006), Proc. Natl. Acad. Sci. USA, 103, 18148-18153.
[Addlagatta 2006] Addlagatta, A.; Matthews, B.W. Structure of the angiogenesis inhibitor ovalicin bound to its noncognate target, human type 1 methionine aminopeptidase (2006), Protein Sci., 15, 1842-1848.
[Evdokimov 2007] Evdokimov, A.G.; Pokross, M.; Walter, R.L.; Mekel, M.; Barnett, B.L.; Amburgey, J.; Seibel, W.L.; Soper, S.J.; Djung, J.F.; Fairweather, N.; Diven, C.; Rastogi, V.; Grinius, L.; Klanke, C.; Siehnel, R.; Twinem, T.; Andrews, R.; Curnow, A. Serendipitous discovery of novel bacterial methionine aminopeptidase inhibitors (2007), Proteins, 66, 538-546.
[Watterson 2008] Watterson, S.J.; Mitra, S.; Swierczek, S.I.; Bennett, B.; Holz, R.C. Kinetic and spectroscopic analysis of the catalytic role of H79 in the methionine aminopeptidase from Escherichia coli (2008), Biochemistry, 47, 11885-11893.
[Mitra 2009a] Mitra, S.; Bennett, B.; Holz, R.C. Mutation of H63 and its catalytic affect on the methionine aminopeptidase from Escherichia coli (2009), Biochim. Biophys. Acta, 1794, 137-143.
[Wang 2009] Wang, W.L.; Chai, S.C.; Ye, Q.Z. Synthesis and structure-function analysis of Fe(II)-form-selective antibacterial inhibitors of Escherichia coli methionine aminopeptidase (2009), Bioorg. Med. Chem. Lett., 19, 1080-1083.
[Priest 2009] Priest, R.C.; Spaull, J.; Buckton, J.; Grimley, R.L.; Sims, M.; Binks, M.; Malhotra, R. Immunomodulatory activity of a methionine aminopeptidase-2 inhibitor on B cell differentiation (2009), Clin. Exp. Immunol., 155, 514-522.
[Mitra 2008] Mitra, S.; Job, K.M.; Meng, L.; Bennett, B.; Holz, R.C. Analyzing the catalytic role of Asp97 in the methionine aminopeptidase from Escherichia coli (2008), FEBS J., 275, 6248-6259.
[Larrabee 2008] Larrabee, J.A.; Chyun, S.A.; Volwiler, A.S. Magnetic circular dichroism study of a dicobalt(II) methionine aminopeptidase/fumagillin complex and dicobalt II-II and II-III model complexes (2008), Inorg. Chem., 47, 10499-10508.
[Chai 2008] Chai, S.C.; Wang, W.L.; Ye, Q.Z. FE(II) is the native cofactor for Escherichia coli methionine aminopeptidase (2008), J. Biol. Chem., 283, 26879-26885.
[Mitra 2009b] Mitra, S.; Sheppard, G.; Wang, J.; Bennett, B.; Holz, R.C. Analyzing the binding of Co(II)-specific inhibitors to the methionyl aminopeptidases from Escherichia coli and Pyrococcus furiosus (2009), J. Biol. Inorg. Chem., 14, 573-585.
[Wang 2008b] Wang, W.L.; Chai, S.C.; Huang, M.; He, H.Z.; Hurley, T.D.; Ye, Q.Z. Discovery of inhibitors of Escherichia coli methionine aminopeptidase with the Fe(II)-form selectivity and antibacterial activity (2008), J. Med. Chem., 51, 6110-6120.
[Warder 2008] Warder, S.E.; Tucker, L.A.; McLoughlin, S.M.; Strelitzer, T.J.; Meuth, J.L.; Zhang, Q.; Sheppard, G.S.; Richardson, P.L.; Lesniewski, R.; Davidsen, S.K.; Bell, R.L.; Rogers, J.C.; Wang, J. Discovery, identification, and characterization of candidate pharmacodynamic markers of methionine aminopeptidase-2 inhibition (2008), J. Proteome Res., 7, 4807-4820.
[Chai 2009b] Chai, S.C.; Ye, Q.Z. Metal-mediated inhibition is a viable approach for inhibiting cellular methionine aminopeptidase (2009), Bioorg. Med. Chem. Lett., 19, 6862-6864.
[Chai 2010] Chai, S.C.; Ye, Q.Z. A cell-based assay that targets methionine aminopeptidase in a physiologically relevant environment (2010), Bioorg. Med. Chem. Lett., 20, 2129-2132.
[Chai 2009c] Chai, S.; Ye, Q. Analysis of the stoichiometric metal activation of methionine aminopeptidase (2009), BMC Biochem., 10, 32.
[Arico-Muendel 2009] Arico-Muendel, C.C.; Benjamin, D.R.; Caiazzo, T.M.; Centrella, P.A.; Contonio, B.D.; Cook, C.M.; Doyle, E.G.; Hannig, G.; Labenski, M.T.; Searle, L.L.; Lind, K.; Morgan, B.A.; Olson, G.; Paradise, C.L.; Self, C.; Skinner, S.R.; Sluboski, B.; Svendsen, J.L.; Thompson, C.D.; Westlin, W.; White, K.F. Carbamate analogues of fumagillin as potent, targeted inhibitors of methionine aminopeptidase-2 (2009), J. Med. Chem., 52, 8047-8056.
[Alvarado 2009] Alvarado, J.J.; Nemkal, A.; Sauder, J.M.; Russell, M.; Akiyoshi, D.E.; Shi, W.; Almo, S.C.; Weiss, L.M. Structure of a microsporidian methionine aminopeptidase type 2 complexed with fumagillin and TNP-470 (2009), Mol. Biochem. Parasitol., 168, 158-167.
[Selvakumar 2009] Selvakumar, P.; Lakshmikuttyamma, A.; Das, U.; Pati, H.N.; Dimmock, J.R.; Sharma, R.K. NC2213: a novel methionine aminopeptidase 2 inhibitor in human colon cancer HT29 cells (2009), Mol. Cancer, 8, 65.
[Xiao 2010] Xiao, Q.; Zhang, F.; Nacev, B.A.; Liu, J.O.; Pei, D. Protein N-terminal processing: substrate specificity of Escherichia coli and human methionine aminopeptidases (2010), Biochemistry, 49, 5588-5599.
[Altmeyer 2010] Altmeyer, M.A.; Marschner, A.; Schiffmann, R.; Klein, C.D. Subtype-selectivity of metal-dependent methionine aminopeptidase inhibitors (2010), Bioorg. Med. Chem. Lett., 20, 4038-4044.
[Hou 2011] Hou, Y.P.; Sun, J.; Pang, Z.H.; Lv, P.C.; Li, D.D.; Yan, L.; Zhang, H.J.; Zheng, E.X.; Zhao, J.; Zhu, H.L. Synthesis and antitumor activity of 1,2,4-triazoles having 1,4-benzodioxan fragment as a novel class of potent methionine aminopeptidase type II inhibitors (2011), Bioorg. Med. Chem., 19, 5948-5954.
[Ma 2011] Ma, A.C.; Fung, T.K.; Lin, R.H.; Chung, M.I.; Yang, D.; Ekker, S.C.; Leung, A.Y. Methionine aminopeptidase 2 is required for hematopoietic stem cell initiation and proliferation (2011), Blood, 118, 5448-5457.
[Shapiro 2011] Shapiro, A.B.; Gao, N.; Thresher, J.; Walkup, G.K.; Whiteaker, J. A high-throughput absorbance-based assay for methionine produced by methionine aminopeptidase using S-adenosyl-L-methionine synthetase (2011), J. Biomol. Screen., 16, 494-505.
[Chiu 2014] Chiu, J.; Wong, J.W.; Hogg, P.J. Redox regulation of methionine aminopeptidase 2 activity (2014), J. Biol. Chem., 289, 15035-15043.
[Zhang 2013] Zhang, F.; Bhat, S.; Gabelli, S.B.; Chen, X.; Miller, M.S.; Nacev, B.A.; Cheng, Y.L.; Meyers, D.J.; Tenney, K.; Shim, J.S.; Crews, P.; Amzel, L.M.; Ma, D.; Liu, J.O. Pyridinylquinazolines selectively inhibit human methionine aminopeptidase-1 in cells (2013), J. Med. Chem., 56, 3996-4016.
[Rose 2015] Rose, J.A.; Lahiri, S.D.; McKinney, D.C.; Albert, R.; Morningstar, M.L.; Shapiro, A.B.; Fisher, S.L.; Fleming, P.R. Novel broad-spectrum inhibitors of bacterial methionine aminopeptidase (2015), Bioorg. Med. Chem. Lett., 25, 3301-3306 .
[Arya 2015] Arya, T.; Reddi, R.; Kishor, C.; Ganji, R.J.; Bhukya, S.; Gumpena, R.; McGowan, S.; Drag, M.; Addlagatta, A. Identification of the molecular basis of inhibitor selectivity between the human and streptococcal type I methionine aminopeptidases (2015), J. Med. Chem., 58, 2350-2357 .
[Van Damme 2015] Van Damme, P.; Hole, K.; Gevaert, K.; Arnesen, T. N-terminal acetylome analysis reveals the specificity of Naa50 (Nat5) and suggests a kinetic competition between N-terminal acetyltransferases and methionine aminopeptidases (2015), Proteomics, 15, 2436-2446 .